RNF19B (Homo sapiens): relations recorded in Comparative Toxicogenomics Database
This database curates links between chemicals and genes. Its gene-to-gene pairs are inferred by rule, often only because both genes are linked to the same chemical, so the cited papers may not show a direct effect.

RNF19B has its state changed by AQP7 [PMID 11972053, 32406909]; AQP9 [PMID 11972053, 19341753, 32406909]; AS3MT [PMID 28537708, 32406909]; CTSL [PMID 23968587, 32406909]; GSTO1 [PMID 16930657, 32406909]; PNP [PMID 12928150, 19248796, 32406909]; SLCO1B1 [PMID 16479312, 32406909].
RNF19B is affected by (+)-catechin [PMID 24763279]; (-)-demecolcine [PMID 23649840]; (S)-colchicine [PMID 24211769]; 17beta-estradiol [PMID 20106945]; 2,3,7,8-tetrachlorodibenzodioxine [PMID 22574217]; 4,4'-sulfonyldiphenol [PMID 31601247]; 6alpha-methylprednisolone [PMID 19192274]; CGP 52608 [PMID 28238834]; Lactic Acid [PMID 30851411]; Licochalcone B [PMID 33647349]; N(alpha)-methyl-L-tryptophan [PMID 31054353]; S-(1,2-dichlorovinyl)-L-cysteine [PMID 35811015]; Vincristine [PMID 23649840]; adenine [PMID 24211769]; aflatoxin B1 [PMID 27153756]; all-trans-retinoic acid [PMID 33167477]; alpha phellandrene [PMID 25075043]; aristolochic acid A [PMID 33212167]; arsenite(3-) [PMID 32406909]; atrazine [PMID 22378314]; azathioprine [PMID 19192274]; benzo[a]pyrene [PMID 20106945, 21632981, 22316170, 27901495]; butan-1-ol [PMID 29432896]; butanal [PMID 26079696]; cadmium atom [PMID 16439709].
RNF19B is affected by cisplatin [PMID 24211769, 27392435, 27594783]; cobalt dichloride [PMID 19376846]; copper(II) sulfate [PMID 19549813]; crocidolite asbestos [PMID 24160326]; cyclosporin A [PMID 20106945, 25562108]; diclofenac [PMID 19192274]; ethyl methanesulfonate [PMID 23649840]; formaldehyde [PMID 23649840]; lead(0) [PMID 28903495]; lipopolysaccharide [PMID 35811015]; methotrexate [PMID 19192274]; methyl methanesulfonate [PMID 23649840]; methylisothiazolinone [PMID 31629900]; motexafin gadolinium [PMID 15867382]; nickel atom [PMID 23195993, 25583101]; paracetamol [PMID 21420995, 22230336, 29067470, 33387578]; phenobarbital [PMID 19159669, 23091169]; piroxicam [PMID 19192274]; prednisolone [PMID 19192274]; quercetin [PMID 21632981]; silicon dioxide [PMID 25895662]; sodium aurothiomalate [PMID 19192274]; sunitinib [PMID 31533062]; trichostatin A [PMID 28542535]; urethane [PMID 28818685].
RNF19B is affected by valproic acid [PMID 25979313, 29154799].
RNF19B is in a complex with G3BP1; RORA.